Organism: Rattus norvegicus
Source: PhosphoSitePlus regulatory sites

Modified sites with a known effect (1):
- S5 phosphorylation: ___MKAFsPVRSVRK | function: intracellular localization | process: cell cycle regulation; transcription, altered; cell growth, altered | PMID 11706002

Protein: Id2 (inhibitor of DNA binding 2)
Protein type: DNA-binding; Transcription, coactivator/corepressor
UniProt: P41137
